MNXR204793: reaction in the MetaNetX namespace

Reaction: succinyl-CoA (MNXM1104774) + (S)-carnitine (MNXM1105736) + H(+) (MNXM1) = CoA (MNXM727276) + O-succinylcarnitine (MNXM729943)
Mass and charge balanced.
Compounds:
- succinyl-CoA (MNXM1104774; chebi:57292), C25H35N7O19P3S, charge -5, SMILES CC(C)(COP(=O)([O-])OP(=O)([O-])OC[C@H]1O[C@@H](N2C=NC3=C2N=CN=C3N)[C@H](O)[C@@H]1OP(=O)([O-])[O-])[C@@H](O)C(=O)NCCC(=O)NCCSC(=O)CCC(=O)[O-]
- (S)-carnitine (MNXM1105736; chebi:11060), C7H15NO3, charge 0, SMILES C[N+](C)(C)C[C@@H](O)CC(=O)[O-]
- H(+) (MNXM1; mnx:PROTON), H, charge 1, SMILES [H+]
- CoA (MNXM727276; chebi:57287), C21H32N7O16P3S, charge -4, SMILES CC(C)(COP(=O)([O-])OP(=O)([O-])OC[C@H]1O[C@@H](N2C=NC3=C2N=CN=C3N)[C@H](O)[C@@H]1OP(=O)([O-])[O-])[C@@H](O)C(=O)NCCC(=O)NCCS
- O-succinylcarnitine (MNXM729943; chebi:73034), C11H19NO6, charge 0, SMILES C[N+](C)(C)CC(CC(=O)[O-])OC(=O)CCC(=O)O

The same reaction in each source database:
- VMH FAOXC4C4DCc: L-Carnitine + Succinyl-CoA => Coenzyme A + succinyl carnitine
- VMH SUCCCROT: L-Carnitine + Succinyl-CoA => Coenzyme A + succinyl carnitine
